Aco1 (MGI:MGI:87879)
GO-CAM causal activity model. Organism: Mus musculus.

Annotated activities:
- Aco1 has aconitate hydratase activity; occurs in brown fat [direct assay: PMID 14726953]
- Aco1 has aconitate hydratase activity; occurs in metanephros [direct assay: PMID 14726953]
- Aco1 has aconitate hydratase activity; occurs in liver [direct assay: PMID 14726953]
- Aco1 has aconitate hydratase activity; occurs in fibroblast [direct assay: PMID 15604406]
- Aco1 has iron-responsive element binding; input Tfrc [direct assay: PMID 8262972]
- Aco1 has iron-responsive element binding; occurs in brown fat [direct assay: PMID 14726953]
- Aco1 has iron-responsive element binding; occurs in metanephros [direct assay: PMID 14726953]
- Aco1 has iron-responsive element binding; occurs in fibroblast [direct assay: PMID 15604406]
- Aco1 has iron-responsive element binding [direct assay: PMID 15629469]
- Aco1 acts causally upstream of or within intracellular iron ion homeostasis (occurs in liver) [mutant phenotype: PMID 14726953]
- Aco1 acts causally upstream of or within intracellular iron ion homeostasis (occurs in cerebellum) [genetic interaction: PMID 14726953]
- Aco1 acts causally upstream of or within post-embryonic development [genetic interaction: PMID 18177727]
- Aco1 acts causally upstream of or within intracellular iron ion homeostasis (occurs in spleen) [genetic interaction: PMID 14726953]
- Aco1 acts causally upstream of or within intestinal absorption (occurs in intestine) [genetic interaction: PMID 18177727]
- Aco1 acts causally upstream of or within regulation of translation (input Fth1) [mutant phenotype: PMID 14726953]
- Aco1 acts causally upstream of or within regulation of gene expression (occurs in intestine; input Slc11a2) [genetic interaction: PMID 18177727]
- Aco1 acts causally upstream of or within intracellular iron ion homeostasis (occurs in brown fat) [mutant phenotype: PMID 14726953]
Other statements:
- Aco1 (located in Golgi apparatus) [sequence orthology: GO_REF:0000008]
- Aco1 (located in cytoplasm) [direct assay: PMID 8262972]
- Aco1 (located in cytosol (part of brown fat)) [direct assay: PMID 14726953]
- Aco1 (located in cytosol (part of liver)) [direct assay: PMID 14726953]
- Aco1 (located in cytosol (part of metanephros)) [direct assay: PMID 14726953]
- Aco1 (located in cytosol) [direct assay: PMID 16144863]
- Aco1 (located in endoplasmic reticulum) [sequence orthology: GO_REF:0000008]
- Aco1 (located in mitochondrion) [high throughput direct assay: PMID 18614015]